PEBP1 (Homo sapiens): relations recorded in Comparative Toxicogenomics Database
This database curates links between chemicals and genes. Its gene-to-gene pairs are inferred by rule, often only because both genes are linked to the same chemical, so the cited papers may not show a direct effect.

PEBP1 catalyses a step that precedes the step catalysed by AGT [PMID 16003179, 26670611]; CGA [PMID 23071612, 26670611]; CGB3 [PMID 19541795, 26670611]; CGB5 [PMID 19541795, 26670611]; CGB8 [PMID 19541795, 26670611]; LHB [PMID 23071612, 26670611]; LPL [PMID 15910848, 26670611]; PPARD [PMID 26670611, 29289645].
PEBP1 changes the state of ARRB2 [PMID 7565670, 9858547, 10209122, 10409742, 10725339, 10891492 and 37 more]; CARM1 [PMID 20360387, 26670611]; CCK [PMID 26670611]; DISC1 [PMID 16293762, 26670611]; ESR1 [PMID 20360387, 26670611]; GCG [PMID 838844, 26670611]; GH1 [PMID 838844, 1890151, 26670611]; GHRL [PMID 15998659, 26670611]; GLP1R [PMID 25191754, 26670611]; GRK2 [PMID 25191754, 26670611]; HRH2 [PMID 26670611]; INHBA [PMID 20074812, 26670611]; PDE4B [PMID 16293762, 26670611]; PPY [PMID 15998659, 26670611]; PRL [PMID 20074812, 26670611]; PTK2 [PMID 12826277, 26670611]; PYY [PMID 15998659, 26670611]; RAP1B [PMID 7565670, 9858547, 10209122, 10409742, 10725339, 10891492 and 37 more]; TFF1 [PMID 20360387, 26670611].
PEBP1 controls production of 3',5'-cyclic AMP [PMID 26670611]; triglyceride [PMID 26670611].
PEBP1 has its expression controlled by TNF [PMID 30547786].
PEBP1 has its state changed by AGL [PMID 24700805, 24802182]; AHR [PMID 8738555, 24802182]; AQP7 [PMID 11972053, 32406909]; AQP9 [PMID 11972053, 19341753, 32406909]; AS3MT [PMID 28537708, 32406909]; ATOX1 [PMID 15359738, 32278528]; ATP7A [PMID 11350187, 14985339, 15359738, 15467011, 15923132, 21336677 and 5 more]; ATP7B [PMID 15359738, 16549536, 24368744, 24522273, 32278528]; CLDN3 [PMID 15359738, 23053666]; CLDN4 [PMID 15359738, 23053666]; CTSL [PMID 23968587, 32406909]; CYP2C19 [PMID 20443640, 24350712, 27464947]; CYP3A4 [PMID 20443640, 27464947]; CYP3A5 [PMID 20443640, 27464947]; CYP3A7 [PMID 20443640, 27464947]; DEK [PMID 24802182, 28558019]; ESR1 [PMID 24802182, 31520823]; FAM66C [PMID 24802182, 34418280]; FGF21 [PMID 15902306, 24802182]; G3BP1 [PMID 24802182, 35945655]; GSTO1 [PMID 16930657, 32406909]; HNF1B [PMID 24802182, 32623698]; IGF1 [PMID 24802182, 29330302]; INS [PMID 3511099, 7956951, 8725009, 8895337, 9589670, 11162573 and 20 more]; KCND2 [PMID 24802182, 34418280].
PEBP1 has its state changed by LPL [PMID 20628023, 24802182]; MIR23B [PMID 24802182, 34418280]; MTHFR [PMID 15359738, 24583748]; NAT2 [PMID 24802182]; NR0B2 [PMID 22062806, 24802182]; NR1I2 [PMID 24204015, 24802182, 26616219]; NUPR1 [PMID 16822955, 24802182]; OGA; PKM [PMID 22574221, 24802182]; PNP [PMID 12928150, 19248796, 32406909]; PON2 [PMID 16185677, 24802182]; PPARA [PMID 20404010, 24802182]; PPARG [PMID 24802182, 32623698]; RBP4 [PMID 24802182, 31228551]; RETN [PMID 14671216, 24802182]; RNASEL [PMID 24651439, 24802182]; SCO1 [PMID 15359738, 21563821]; SCO2 [PMID 15359738, 21563821, 23345593]; SELENBP1 [PMID 15359738, 23720494]; SGK2 [PMID 24204015, 24802182]; SLC2A1 [PMID 21265952, 23615963, 24802182]; SLC31A1 [PMID 15359738, 25594011, 32278528]; SLC31A2 [PMID 15359738, 24522273]; SLC5A1 [PMID 23927891, 24802182]; SLCO1B1 [PMID 16479312, 32406909].
PEBP1 has its state changed by SMIM1 [PMID 15359738, 23720494]; TNF [PMID 7956951, 20943792, 24802182]; YWHAZ [PMID 24802182, 35945655].
PEBP1 is affected by 2,3,7,8-tetrachlorodibenzodioxine [PMID 9653055, 23152189, 32109520]; 5-Hydroxythalidomide; Bisphenol B [PMID 34186270]; CGP 52608 [PMID 28238834]; Copper [PMID 20971185]; Cuprizon [PMID 34122009]; Didymin [PMID 27899290]; FR900359 [PMID 37730182]; Glucose [PMID 22314686, 24802182]; N-methyl-4-phenylpyridinium [PMID 12710931]; Resveratrol [PMID 24802182]; Vitamin E [PMID 19244175]; aflatoxin B1 [PMID 20106945, 27153756]; all-trans-retinoic acid [PMID 33167477]; antimycin A [PMID 33512557]; arsenite(3-) [PMID 32406909]; benzatropine [PMID 34122009]; benzo[a]pyrene [PMID 16269432, 27901495, 32234424]; bisphenol A [PMID 30903817, 33670352, 34186270]; bisphenol F [PMID 34186270]; cadmium atom [PMID 33040242]; caffeine [PMID 35688186]; calycosin [PMID 24455688]; cannabidiol [PMID 34122009]; chloropicrin [PMID 26352163].
PEBP1 is affected by clozapine [PMID 34122009]; cobalt dichloride [PMID 19376846]; cocaine [PMID 19393250]; copper(II) sulfate [PMID 19549813]; cyclosporin A [PMID 20106945, 21865292, 25562108, 27989131]; deguelin [PMID 33512557]; doxorubicin [PMID 29803840]; enzyme inhibitor [PMID 23301498]; fenpyroximate [PMID 33512557]; hexadecanoic acid [PMID 30547786]; ivermectin [PMID 32959892]; malathion [PMID 32069766]; methyl methanesulfonate [PMID 23649840]; nitrogen oxide [PMID 34941772]; oleic acid [PMID 30547786]; paracetamol [PMID 25704631, 29067470]; perfluorooctanoic acid [PMID 22609092]; pyrimidifen [PMID 33512557]; quercetin [PMID 17292933]; ribonucleotide; silicon dioxide [PMID 23623845]; sodium arsenite [PMID 34032870]; tebufenpyrad [PMID 33512557]; thifluzamide [PMID 33512557]; tris(2-butoxyethyl) phosphate [PMID 29024780].
PEBP1 is affected by tunicamycin [PMID 22378314]; vorinostat [PMID 20543569]; zidovudine [PMID 16894629].
PEBP1 is in a complex with G3BP1; RORA.